Compound: [Protein]-FMN-L-Threonine
KEGG compound C20730
Also called: [Protein]-flavin mononucleotide-L-threonine; [Protein]-riboflavin-5'-phosphate-L-threonine

## Properties
Formula: C22H27N6O11PR2

## Reactions
FAD + [Protein]-L-threonine <=> [Protein]-FMN-L-Threonine + AMP (R10613, EC 2.7.1.180)

## Cross-references
PubChem: 254741199
